Fluorouracil (part 2 of 2)
Mus musculus, Comparative Toxicogenomics Database, MeSH D005472

- Fluorouracil results in decreased cell cycle, in Intestines, Epithelial Cells (PMID 10611156)
- pyrrolidine dithiocarbamic acid inhibits the reaction [Fluorouracil results in decreased cell cycle], in Colon, Epithelial Cells (PMID 10611156)
- Thymidine inhibits the reaction [Fluorouracil results in decreased cell cycle], in Blood Cells, Cell Line, Tumor (PMID 9299594)
- Fluorouracil results in increased cell death, in Fibroblasts, Cell Line (PMID 26178269)
- Fluorouracil results in decreased cell growth, in Breast, Cell Line (PMID 29678497)
- Acetylcysteine inhibits the reaction [Fluorouracil results in decreased cell population proliferation], in Femur, Bone Marrow Cells (PMID 20722640)
- Acetylcysteine inhibits the reaction [Fluorouracil results in decreased cell population proliferation], in Myeloid Cells, Cells, Cultured (PMID 20722640)
- Deoxycytidine inhibits the reaction [Fluorouracil results in decreased cell population proliferation], in Blood Cells, Cell Line, Tumor (PMID 9299594)
- [FLT3 co-treated with KITL] promotes the reaction [Fluorouracil results in decreased cell population proliferation], in Femur, Bone Marrow (PMID 10089915)
- FLT3 promotes the reaction [Fluorouracil results in decreased cell population proliferation], in Femur, Bone Marrow (PMID 10089915)
- Fluorouracil results in decreased cell population proliferation, in Intestine, Small (PMID 20844880)
- Fluorouracil results in decreased cell population proliferation, in Liver, Cell Line, Tumor (PMID 24036456)
- Fluorouracil results in decreased cell population proliferation, in Blood Cells, Cell Line, Tumor (PMID 9299594)
- Fluorouracil results in decreased cell population proliferation, in Femur, Bone Marrow (PMID 10089915)
- Fluorouracil results in decreased cell population proliferation, in Spleen (PMID 10089915)
- Fluorouracil results in decreased cell population proliferation, in Embryonic Stem Cells (PMID 19442486)
- Fluorouracil results in decreased cell population proliferation, in Bone Marrow Cells (PMID 20722640)
- Fluorouracil results in decreased cell population proliferation, in Myeloid Cells, Cells, Cultured (PMID 20722640)
- Fluorouracil results in decreased cell population proliferation, in Mesoderm, Cell Line, Tumor (PMID 17541943)
- Fluorouracil results in decreased cell population proliferation, in Intestines, Epithelial Cells (PMID 36203040)
- [Fluorouracil results in decreased cell population proliferation] which results in decreased activity of TYMS protein, in Blood Cells, Cell Line, Tumor (PMID 9299594)
- IL1RN protein inhibits the reaction [Fluorouracil results in decreased cell population proliferation], in Intestine, Small (PMID 20844880)
- KITL promotes the reaction [Fluorouracil results in decreased cell population proliferation], in Femur, Bone Marrow (PMID 10089915)
- NFE2L2 mutant form promotes the reaction [Fluorouracil results in decreased cell population proliferation], in Myeloid Cells, Cells, Cultured (PMID 20722640)
- [piperine co-treated with Fluorouracil] results in decreased cell population proliferation, in Mesoderm, Cell Line, Tumor (PMID 17541943)
- piperlongumine promotes the reaction [Fluorouracil results in decreased cell population proliferation], in Mesoderm, Cell Line, Tumor (PMID 17541943)
- Thymidine inhibits the reaction [Fluorouracil results in decreased cell population proliferation], in Blood Cells, Cell Line, Tumor (PMID 9299594)
- casticin inhibits the reaction [Fluorouracil affects cellular calcium ion homeostasis], in Blood, Cell Line, Tumor (PMID 32270916)
- Fluorouracil affects cellular calcium ion homeostasis, in Blood, Cell Line, Tumor (PMID 32270916)
- casticin promotes the reaction [Fluorouracil results in decreased cellular metabolic process], in Blood, Cell Line, Tumor (PMID 32270916)
- Fluorouracil promotes the reaction [casticin results in decreased cellular metabolic process], in Blood, Cell Line, Tumor (PMID 32270916)
- Fluorouracil promotes the reaction [Valsartan results in decreased cellular metabolic process], in Colon, Cell Line, Tumor (PMID 35235860)
- Fluorouracil results in decreased cellular metabolic process, in Blood, Cell Line, Tumor (PMID 32270916)
- Fluorouracil results in decreased cellular metabolic process, in Colon, Cell Line, Tumor (PMID 35235860)
- Fluorouracil results in decreased cellular metabolic process, in Intestines, Epithelial Cells, Organoids (PMID 36203040)
- Valsartan promotes the reaction [Fluorouracil results in decreased cellular metabolic process], in Colon, Cell Line, Tumor (PMID 35235860)
- [Fluorouracil co-treated with casticin] results in increased cellular response to DNA damage stimulus, in Blood, Cell Line, Tumor (PMID 32270916)
- Fluorouracil results in increased cellular response to DNA damage stimulus, in Blood, Cell Line, Tumor (PMID 32270916)
- Fluorouracil results in decreased citrulline metabolic process, in Plasma (PMID 36203040)
- [Fluorouracil results in decreased citrulline metabolic process] which results in decreased abundance of Citrulline, in Plasma (PMID 36203040)
- Fluorouracil results in increased collagen fibril organization, in Heart (PMID 35101590)
- Fluorouracil results in decreased common myeloid progenitor cell proliferation, in Bone Marrow (PMID 29305999)
- Fluorouracil results in increased cysteine-type peptidase activity, in Intestines, Epithelial Cells, Organoids (PMID 36203040)
- Fluorouracil results in increased detection of oxidative stress, in Serum (PMID 37338137)
- [Fluorouracil results in increased detection of oxidative stress] which results in increased abundance of Malondialdehyde, in Serum (PMID 37338137)
- Fluorouracil results in decreased embryo development, in Fibroblasts, Cell Line (PMID 26178269)
- Fluorouracil results in decreased embryonic morphogenesis, in Embryoid Bodies, Cells, Cultured (PMID 26385866)
- Fluorouracil results in decreased erythrocyte homeostasis, in Blood (PMID 29305999)
- [Fluorouracil affects mitotic cell cycle process] which results in increased G0 to G1 transition, in Colon, Cell Line, Tumor (PMID 35235860)
- [[Fluorouracil co-treated with casticin] affects mitotic cell cycle] which results in decreased G0 to G1 transition, in Blood, Cell Line, Tumor (PMID 32270916)
- Fluorouracil affects glutathione metabolic process (PMID 35101590)
- [Fluorouracil affects glutathione metabolic process] which results in decreased abundance of Glutathione (PMID 35101590)
- Fluorouracil promotes the reaction [Luteolin results in increased glutathione metabolic process], in Epithelial Cells, Cell Line, Tumor (PMID 31288002)
- Fluorouracil promotes the reaction [[Luteolin results in increased glutathione metabolic process] which results in decreased abundance of Glutathione], in Epithelial Cells, Cell Line, Tumor (PMID 31288002)
- Fluorouracil results in increased glutathione metabolic process, in Epithelial Cells, Cell Line, Tumor (PMID 31288002)
- [Fluorouracil results in increased glutathione metabolic process] which results in decreased abundance of Glutathione, in Epithelial Cells, Cell Line, Tumor (PMID 31288002)
- Luteolin promotes the reaction [Fluorouracil results in increased glutathione metabolic process], in Epithelial Cells, Cell Line, Tumor (PMID 31288002)
- Luteolin promotes the reaction [[Fluorouracil results in increased glutathione metabolic process] which results in decreased abundance of Glutathione], in Epithelial Cells, Cell Line, Tumor (PMID 31288002)
- [Fluorouracil co-treated with Apigenin] results in decreased glutathione peroxidase activity (PMID 28025107)
- Fluorouracil inhibits the reaction [Diethylnitrosamine results in decreased glutathione peroxidase activity], in Liver (PMID 27836789)
- Fluorouracil results in decreased glutathione peroxidase activity (PMID 28025107)
- Fluorouracil inhibits the reaction [Diethylnitrosamine results in decreased glutathione transferase activity], in Liver (PMID 27836789)
- [[EGF protein co-treated with Oncostatin M co-treated with Dexamethasone co-treated with Niacinamide co-treated with Ascorbic Acid] affects the reaction [[HGF protein co-treated with Dimethyl Sulfoxide co-treated with Butyric Acid] results in increased hepatocyte differentiation]] affects the reaction [Fluorouracil affects L-aspartate:2-oxoglutarate aminotransferase activity], in Embryonic Stem Cells (PMID 23108452)
- Fluorouracil inhibits the reaction [[[EGF protein co-treated with Oncostatin M co-treated with Dexamethasone co-treated with Niacinamide co-treated with Ascorbic Acid] affects the reaction [[HGF protein co-treated with Dimethyl Sulfoxide co-treated with Butyric Acid] results in increased hepatocyte differentiation]] which results in increased expression of GATA4 protein], in Embryonic Stem Cells (PMID 23108452)
- Fluorouracil inhibits the reaction [[[EGF protein co-treated with Oncostatin M co-treated with Dexamethasone co-treated with Niacinamide co-treated with Ascorbic Acid] affects the reaction [[HGF protein co-treated with Dimethyl Sulfoxide co-treated with Butyric Acid] results in increased hepatocyte differentiation]] which results in increased expression of KRT18 protein], in Embryonic Stem Cells (PMID 23108452)
- 4-(4-((5-(4,5-dimethyl-2-nitrophenyl)-2-furanyl)methylene)-4,5-dihydro-3-methyl-5-oxo-1H-pyrazol-1-yl)benzoic acid inhibits the reaction [Fluorouracil results in increased histone acetyltransferase activity], in Colon (PMID 27194111)
- Curcumin inhibits the reaction [Fluorouracil results in increased histone acetyltransferase activity], in Colon (PMID 27194111)
- Fluorouracil results in increased histone acetyltransferase activity, in Colon (PMID 27194111)
- Apigenin promotes the reaction [Fluorouracil results in increased JUN kinase activity] (PMID 28025107)
- Fluorouracil promotes the reaction [Apigenin results in increased JUN kinase activity] (PMID 28025107)
- Fluorouracil results in increased JUN kinase activity (PMID 28025107)
- Fluorouracil inhibits the reaction [Diethylnitrosamine results in increased lactate dehydrogenase activity], in Serum (PMID 27836789)
- Fluorouracil inhibits the reaction [Diethylnitrosamine results in increased L-aspartate:2-oxoglutarate aminotransferase activity], in Serum (PMID 27836789)
- Fluorouracil results in increased L-aspartate:2-oxoglutarate aminotransferase activity, in Liver (PMID 29678497)
- Fluorouracil results in decreased leukocyte homeostasis, in Blood (PMID 29305999)
- Fluorouracil results in increased leukocyte migration involved in inflammatory response, in Tongue (PMID 37338137)
- Fluorouracil results in decreased leukocyte proliferation, in Blood (PMID 17541943)
- piperine inhibits the reaction [Fluorouracil results in decreased leukocyte proliferation], in Blood (PMID 17541943)
- piperlongumine inhibits the reaction [Fluorouracil results in decreased leukocyte proliferation], in Blood (PMID 17541943)
- Fluorouracil affects lipid catabolic process (PMID 35101590)
- Fluorouracil affects lipid catabolic process, in Colon, Cell Line, Tumor (PMID 35235860)
- [Fluorouracil affects lipid catabolic process] which results in increased abundance of Malondialdehyde (PMID 35101590)
- [Fluorouracil affects lipid catabolic process] which results in increased abundance of Malondialdehyde, in Colon, Cell Line, Tumor (PMID 35235860)
- [Fluorouracil co-treated with Apigenin] results in increased lipid catabolic process (PMID 28025107)
- Fluorouracil promotes the reaction [[Valsartan affects lipid catabolic process] which results in increased abundance of Malondialdehyde], in Colon, Cell Line, Tumor (PMID 35235860)
- Fluorouracil results in increased lipid catabolic process (PMID 28025107)
- Valsartan promotes the reaction [[Fluorouracil affects lipid catabolic process] which results in increased abundance of Malondialdehyde], in Colon, Cell Line, Tumor (PMID 35235860)
- Fluorouracil promotes the reaction [Luteolin results in increased lipid oxidation], in Epithelial Cells, Cell Line, Tumor (PMID 31288002)
- Fluorouracil promotes the reaction [[Luteolin results in increased lipid oxidation] which results in increased abundance of Malondialdehyde], in Epithelial Cells, Cell Line, Tumor (PMID 31288002)
- Fluorouracil results in increased lipid oxidation, in Epithelial Cells, Cell Line, Tumor (PMID 31288002)
- [Fluorouracil results in increased lipid oxidation] which results in increased abundance of Malondialdehyde, in Epithelial Cells, Cell Line, Tumor (PMID 31288002)
- Luteolin promotes the reaction [Fluorouracil results in increased lipid oxidation], in Epithelial Cells, Cell Line, Tumor (PMID 31288002)
- Luteolin promotes the reaction [[Fluorouracil results in increased lipid oxidation] which results in increased abundance of Malondialdehyde], in Epithelial Cells, Cell Line, Tumor (PMID 31288002)
- [Cyclophosphamide co-treated with Methotrexate co-treated with Fluorouracil] results in decreased long-term memory (PMID 31651976)
- Fluorouracil results in decreased mitochondrion organization, in Heart (PMID 35101590)
- [Fluorouracil co-treated with casticin] affects mitotic cell cycle, in Blood, Cell Line, Tumor (PMID 32270916)
- Fluorouracil inhibits the reaction [[casticin affects mitotic cell cycle] which results in decreased mitotic S phase], in Blood, Cell Line, Tumor (PMID 32270916)
- Fluorouracil affects mitotic cell cycle process, in Colon, Cell Line, Tumor (PMID 35235860)
- Fluorouracil results in decreased myelination, in Optic Nerve (PMID 25178657)
- Fluorouracil results in decreased myelination, in Corpus Callosum (PMID 25178657)
- Fluorouracil results in decreased myelination, in Spinal Cord (PMID 25178657)
- Fluorouracil promotes the reaction [Valsartan results in increased necrotic cell death], in Colon, Cell Line, Tumor (PMID 35235860)
- Fluorouracil results in increased necrotic cell death, in Breast, Cell Line (PMID 29678497)
- Fluorouracil results in increased necrotic cell death, in Myocytes, Cardiac (PMID 35101590)
- Fluorouracil results in increased necrotic cell death, in Colon, Cell Line, Tumor (PMID 35235860)
- Valsartan promotes the reaction [Fluorouracil results in increased necrotic cell death], in Colon, Cell Line, Tumor (PMID 35235860)
- Fluorouracil inhibits the reaction [Oxygen deficiency results in increased negative regulation of ATP biosynthetic process], in Myocytes, Cardiac, Cell Line (PMID 28942281)
- Fluorouracil results in increased negative regulation of cell population proliferation, in Embryoid Bodies, Cells, Cultured (PMID 26385866)
- Dietary Fats promotes the reaction [Fluorouracil results in increased negative regulation of hemopoiesis], in Bone Marrow (PMID 29305999)
- Fluorouracil results in increased negative regulation of hemopoiesis, in Bone Marrow (PMID 29305999)
- Fluorouracil results in increased negative regulation of lymphoid progenitor cell differentiation, in Bone Marrow (PMID 29305999)
- Fluorouracil results in increased negative regulation of platelet formation, in Bone Marrow (PMID 29305999)
- Fluorouracil results in increased negative regulation of somatic stem cell population maintenance, in Bone Marrow (PMID 29305999)
- Fluorouracil promotes the reaction [Luteolin results in increased negative regulation of superoxide dismutase activity], in Epithelial Cells, Cell Line, Tumor (PMID 31288002)
- Fluorouracil results in increased negative regulation of superoxide dismutase activity, in Epithelial Cells, Cell Line, Tumor (PMID 31288002)
- Luteolin promotes the reaction [Fluorouracil results in increased negative regulation of superoxide dismutase activity], in Epithelial Cells, Cell Line, Tumor (PMID 31288002)
- Fluorouracil results in decreased neural tube development, in Neural Tube (PMID 29258758)
- [Fluorouracil results in decreased neural tube development] which results in decreased expression of H3C1 protein modified form, in Neural Tube (PMID 29258758)
- [Fluorouracil results in decreased neural tube development] which results in decreased expression of PCNA mRNA, in Neural Tube (PMID 29258758)
- [Fluorouracil results in decreased neural tube development] which results in decreased expression of PCNA protein, in Neural Tube (PMID 29258758)
- [Fluorouracil results in decreased neural tube development] which results in decreased expression of PTCH1 mRNA, in Neural Tube (PMID 29258758)
- [Fluorouracil results in decreased neural tube development] which results in increased expression of CASP3 mRNA, in Neural Tube (PMID 29258758)
- [Fluorouracil results in decreased neural tube development] which results in increased expression of CASP3 protein modified form, in Neural Tube (PMID 29258758)
- [Fluorouracil results in decreased neural tube development] which results in increased expression of RPA2 protein modified form, in Neural Tube (PMID 29258758)
- [Fluorouracil results in decreased neural tube development] which results in increased expression of TRP53 mRNA, in Neural Tube (PMID 29258758)
- [Fluorouracil results in decreased neural tube development] which results in increased expression of TRP53 protein, in Neural Tube (PMID 29258758)
- Fluorouracil results in decreased oligodendrocyte cell fate commitment, in Optic Nerve (PMID 25178657)
- Fluorouracil results in increased ovarian follicle atresia, in Ovarian Follicle (PMID 30085306)
- Fluorouracil promotes the reaction [Resveratrol results in increased positive regulation of apoptotic process], in Melanocytes, Cell Line, Tumor (PMID 25936796)
- Fluorouracil results in increased positive regulation of apoptotic process, in Melanocytes, Cell Line, Tumor (PMID 25936796)
- Fluorouracil results in increased positive regulation of apoptotic process, in Intestine, Small (PMID 32314717)
- Hydroxychloroquine inhibits the reaction [Fluorouracil results in increased positive regulation of apoptotic process], in Intestine, Small (PMID 32314717)
- Resveratrol promotes the reaction [Fluorouracil results in increased positive regulation of apoptotic process], in Melanocytes, Cell Line, Tumor (PMID 25936796)
- Fluorouracil results in increased positive regulation of cell death, in Embryonic Stem Cells, Cells, Cultured (PMID 25786529)
- Fluorouracil results in decreased positive regulation of cell migration, in Melanocytes, Cell Line, Tumor (PMID 25936796)
- Fluorouracil results in decreased positive regulation of cell population proliferation, in Melanocytes, Cell Line, Tumor (PMID 25936796)
- Fluorouracil results in decreased positive regulation of cell population proliferation, in Neural Tube, Neuroepithelial Cells (PMID 29258758)
- [Cyclophosphamide co-treated with Methotrexate co-treated with Fluorouracil] results in increased positive regulation of dendritic spine morphogenesis, in CA1 Region, Hippocampal, Dendritic Spines (PMID 31651976)
- [Cyclophosphamide co-treated with Methotrexate co-treated with Fluorouracil] results in increased positive regulation of dendritic spine morphogenesis, in CA3 Region, Hippocampal, Dendritic Spines (PMID 31651976)
- Fluorouracil results in decreased positive regulation of mitochondrial membrane potential, in Myocytes, Cardiac, Cell Line (PMID 28942281)
- Fluorouracil results in decreased positive regulation of stem cell differentiation, in Embryonic Stem Cells, Cells, Cultured (PMID 25786529)
- Fluorouracil affects reactive nitrogen species metabolic process, in Colon, Cell Line, Tumor (PMID 35235860)
- [Fluorouracil affects reactive nitrogen species metabolic process] which results in increased abundance of Nitrites, in Colon, Cell Line, Tumor (PMID 35235860)
- Fluorouracil promotes the reaction [[Valsartan affects reactive nitrogen species metabolic process] which results in increased abundance of Nitrites], in Colon, Cell Line, Tumor (PMID 35235860)
- Valsartan promotes the reaction [[Fluorouracil affects reactive nitrogen species metabolic process] which results in increased abundance of Nitrites], in Colon, Cell Line, Tumor (PMID 35235860)
- Fluorouracil affects reactive oxygen species metabolic process, in Colon, Cell Line, Tumor (PMID 35235860)
- [Fluorouracil affects reactive oxygen species metabolic process] which results in increased abundance of Reactive Oxygen Species, in Colon, Cell Line, Tumor (PMID 35235860)
- Fluorouracil promotes the reaction [[Valsartan affects reactive oxygen species metabolic process] which results in increased abundance of Reactive Oxygen Species], in Colon, Cell Line, Tumor (PMID 35235860)
- Valsartan promotes the reaction [[Fluorouracil affects reactive oxygen species metabolic process] which results in increased abundance of Reactive Oxygen Species], in Colon, Cell Line, Tumor (PMID 35235860)
- Fluorouracil results in increased regulation of NIK/NF-kappaB signaling, in Intestine, Small (PMID 32314717)
- Hydroxychloroquine inhibits the reaction [Fluorouracil results in increased regulation of NIK/NF-kappaB signaling], in Intestine, Small (PMID 32314717)
- Fluorouracil results in decreased regulation of organ growth, in Intestine, Small (PMID 20844880)
- IL1RN protein inhibits the reaction [Fluorouracil results in decreased regulation of organ growth], in Intestine, Small (PMID 20844880)
- Fluorouracil affects regulation of timing of anagen, in Hair Follicle (PMID 39922517)
- Fluorouracil results in increased response to flavonoid, in Epithelial Cells, Cell Line, Tumor (PMID 31288002)
- [Fluorouracil results in increased response to flavonoid] which results in increased susceptibility to Luteolin, in Epithelial Cells, Cell Line, Tumor (PMID 31288002)
- Fluorouracil results in increased response to oxidative stress, in Bone Marrow Cells (PMID 20722640)
- Fluorouracil inhibits the reaction [Diethylnitrosamine results in decreased superoxide dismutase activity], in Liver (PMID 27836789)
- Fluorouracil promotes the reaction [Valsartan results in decreased superoxide dismutase activity], in Colon, Cell Line, Tumor (PMID 35235860)
- Fluorouracil results in decreased superoxide dismutase activity, in Colon, Cell Line, Tumor (PMID 35235860)
- Valsartan promotes the reaction [Fluorouracil results in decreased superoxide dismutase activity], in Colon, Cell Line, Tumor (PMID 35235860)
- Fluorouracil promotes the reaction [Valsartan results in decreased wound healing, spreading of cells], in Colon, Cell Line, Tumor (PMID 35235860)
- Fluorouracil results in decreased wound healing, spreading of cells, in Colon, Cell Line, Tumor (PMID 35235860)
- Valsartan promotes the reaction [Fluorouracil results in decreased wound healing, spreading of cells], in Colon, Cell Line, Tumor (PMID 35235860)
